Cdk2: innate immunity interactions
Curated in InnateDB. Organism: Mus musculus.

- Tbx5 physically associates with Cdk2 promoter (physical association; Cdk2 DNA). chromatin immunoprecipitation assay, heart ventricle, PMID 24858909